JTP 4819
Homo sapiens, Comparative Toxicogenomics Database, MeSH C094211

JTP 4819 results in decreased phosphorylation of protein:
- MAPK1 (PMID 21487212)

JTP 4819 affects the phosphorylation of protein:
- MAPK3 (PMID 21487212)

JTP 4819 results in decreased activity of protein:
- PREP (PMID 21487212)

Interactions in context:
- JTP 4819 affects the reaction [Tretinoin affects the phosphorylation of MAPK3 protein] (PMID 21487212)
